Inflammasomes in Cancer Progression and Anti-Tumor Immunity
Inflammasomes in Cancer Progression and Anti-Tumor Immunity. Sebastian Lillo, et al. Front Cell Dev Biol. 2022;10:839041. PMC9065266, F1

Diverse mechanisms of inflammasome activation. The activation of the inflammasome by the canonical pathway relies on two signals, the first or the priming signal allowing transcription of inflammasome components, and the second or activating signal triggering the assembly of the complex. The inflammasome scaffolding receptors belong to different families (NLR, ALR and PYRIN), each recognizing different MAMPs or DAMPs. Caspase-1 is central in catalyzing inflammasome functions, cleaving pro-inflammatory cytokines into their bioactive form and gasdermin D (GSDMD) into an N-terminal pore forming domain that elicits pyroptosis. The non-canonical route is mediated by direct binding of LPS or phospholipids to caspase-4/-5 in humans or -11 in mice.

Possible Homo sapiens genes, matched automatically to the figure's text: MYD88, IRF3, NLRP3, NAIP, NLRP1, LBR, NLRC4, NLRP2, NLRP7, NLRP6, NLRP9, NLRP12, AIM2, GSDMD, IL1B, AN
